Category: Substantia nigra
Organism: Homo sapiens
Source: UniProt tissue, tissue

Members (68):
AKR1C3, ARF6, ATN1, ATP10B, ATP13A2, ATXN2, BACE1, BACE2, CDH13, CLDND1, CNTN5, CSMD1, CSMD2, CSMD3, DAO, DHCR24, DMTF1, DNAJB6, DNAJC6, DOCK6, DSCAML1, ECEL1, GPRASP1, GPRC5B, GREM1, GRM3, HCN1, HCN4, HPSE2, HRH3, HSD17B6, IL1RAPL1, KCNB1, KCND2, KCNK1, KCNK2, KCNMB4, KMT2C, MIR9-1HG, NPB, NPW, NPY2R, NRCAM, OLR1, PCDH11X, PCDH11Y, PRKN, RNF11, RXFP3, RYR3
SALL1, SHANK1, SLC17A6, SLC18A1, SLC1A1, SLC25A27, SLC6A3, SNCG, SRR, SYT17, TAAR5, TAAR6, TDP1, TRPM3, UGP2, UQCRC1, ZNF423, ZNF592